Pathway: glycolysis
Organism: Wolinella succinogenes (strain ATCC 29543 / DSM 1740 / CCUG 13145 / JCM 31913 / LMG 7466 / NCTC 11488 / FDC 602W) (Vibrio succinogenes)

Class: Carbohydrate degradation

Sub-pathway: D-glyceraldehyde 3-phosphate and glycerone phosphate from D-glucose
Step 3 of 4: ATP-dependent 6-phosphofructokinase, gene pfkA (WS1028), UniProt Q7M9C2, EC 2.7.1.11
  beta-D-fructose 6-phosphate + ATP = beta-D-fructose 1,6-bisphosphate + ADP + H(+) [RHEA:16109]
  Cofactors: Mg(2+)
  Regulation: Allosterically activated by ADP and other diphosphonucleosides, and allosterically inhibited by phosphoenolpyruvate.
  Location: Cytoplasm
  Evidence for the pathway: by sequence model

Sub-pathway: D-glyceraldehyde 3-phosphate from glycerone phosphate
Step 1 of 1: Triosephosphate isomerase, gene tpiA (WS0424), UniProt Q7MA77, EC 5.3.1.1
  D-glyceraldehyde 3-phosphate = dihydroxyacetone phosphate [RHEA:18585]
  Location: Cytoplasm
  Evidence for the pathway: by sequence model

Sub-pathway: pyruvate from D-glyceraldehyde 3-phosphate
Step 2 of 5: Phosphoglycerate kinase, gene pgk (WS1030), UniProt Q7M9C1, EC 2.7.2.3
  (2R)-3-phosphoglycerate + ATP = (2R)-3-phospho-glyceroyl phosphate + ADP [RHEA:14801]
  Location: Cytoplasm
  Evidence for the pathway: by sequence model
Step 3 of 5: 2,3-bisphosphoglycerate-independent phosphoglycerate mutase, gene gpmI (WS2039), UniProt Q7M7W9, EC 5.4.2.12
  (2R)-2-phosphoglycerate = (2R)-3-phosphoglycerate [RHEA:15901]
  Cofactors: Mn(2+)
  Function: Catalyzes the interconversion of 2-phosphoglycerate and 3-phosphoglycerate.
  Evidence for the pathway: by sequence model
Step 4 of 5: Enolase, gene eno (WS1494), UniProt Q7M8Q0, EC 4.2.1.11
  (2R)-2-phosphoglycerate = phosphoenolpyruvate + H2O [RHEA:10164]
  Cofactors: Mg(2+)
  Location: Cytoplasm. Secreted. Cell surface
  Evidence for the pathway: by sequence model
